L-leucine biosynthesis in Pseudarthrobacter chlorophenolicus (strain ATCC 700700 / DSM 12829 / CIP 107037 / JCM 12360 / KCTC 9906 / NCIMB 13794 / A6) (Arthrobacter chlorophenolicus)

Class: Amino-acid biosynthesis

Sub-pathway: L-leucine from 3-methyl-2-oxobutanoate
Step 1 of 4: 2-isopropylmalate synthase, gene leuA (Achl_1963), UniProt B8H8Q9, EC 2.3.3.13
  3-methyl-2-oxobutanoate + acetyl-CoA + H2O = (2S)-2-isopropylmalate + CoA + H(+) [RHEA:21524]
  Cofactors: Mg(2+)
  Location: Cytoplasm
  Function: Catalyzes the condensation of the acetyl group of acetyl-CoA with 3-methyl-2-oxobutanoate (2-ketoisovalerate) to form 3-carboxy-3-hydroxy-4-methylpentanoate (2-isopropylmalate).
  Evidence for the pathway: by sequence model
Step 2 of 4: 3-isopropylmalate dehydratase large subunit, gene leuC (Achl_2256), UniProt B8HAC9, EC 4.2.1.33
  (2R,3S)-3-isopropylmalate = (2S)-2-isopropylmalate [RHEA:32287]
  Cofactors: [4Fe-4S] cluster
  Function: Catalyzes the isomerization between 2-isopropylmalate and 3-isopropylmalate, via the formation of 2-isopropylmaleate.
  Evidence for the pathway: by sequence model
Step 2 of 4: 3-isopropylmalate dehydratase small subunit, gene leuD (Achl_2255), UniProt B8HAC8, EC 4.2.1.33
  (2R,3S)-3-isopropylmalate = (2S)-2-isopropylmalate [RHEA:32287]
  Function: Catalyzes the isomerization between 2-isopropylmalate and 3-isopropylmalate, via the formation of 2-isopropylmaleate.
  Evidence for the pathway: by sequence model
